Reaction: 4 L-alanine (MNXM1105732) + Aphylline (MNXM1371708) + H(+) (MNXM1) + 3 H2O (WATER) = 4 pyruvate (MNXM23) + 3 cadaverine (MNXM943)
Mass and charge balanced.
Compounds:
- L-alanine (MNXM1105732; chebi:57972), C3H7NO2, charge 0, SMILES C[C@H]([NH3+])C(=O)[O-]
- Aphylline (MNXM1371708; seedM:cpd07638), C15H25N2O, charge 1, SMILES O=C1[C@@H]2C[C@H](C[NH+]3CCCC[C@@H]23)[C@H]2CCCCN12
- H(+) (MNXM1; mnx:PROTON), H, charge 1, SMILES [H+]
- H2O (WATER; mnx:WATER), H2O, charge 0, SMILES [H]O[H]
- pyruvate (MNXM23; chebi:15361), C3H3O3, charge -1, SMILES CC(=O)C(=O)[O-]
- cadaverine (MNXM943; chebi:58384), C5H16N2, charge 2, SMILES [NH3+]CCCCC[NH3+]

The same reaction in each source database:
- ModelSEED: 4 Pyruvate + 3 Cadaverine = 3 H2O + 4 L-Alanine + H+ + Aphylline

Names: RXN-8688.c; RXN-8688.d

Source identifiers: ModelSEED rxn25073, ModelSEED rxn25074
MetaNetX MNXR177279
